Ortholog: solute carrier family 25, member 39/40
KEGG ortholog K15119
Symbol: SLC25A39_40

[Functional classification]
- KEGG Orthology (KO) > Brite Hierarchies > Protein families: signaling and cellular processes > Transporters
- Transporters > Solute carrier family (SLC) > SLC25: Mitochondrial carrier

[Genes in model organisms]
- Homo sapiens (human): SLC25A39, SLC25A40
- Mus musculus (house mouse): Slc25a40, Slc25a39
- Drosophila melanogaster (fruit fly): Tyler, Shawn, CG2616
- Caenorhabditis elegans (nematode): C16C10.1
- Saccharomyces cerevisiae (budding yeast): MTM1
- Arabidopsis thaliana (thale cress): AT2G46320, MTM1
- Rattus norvegicus (rat): Slc25a40, Slc25a39
- Danio rerio (zebrafish): slc25a39, slc25a40
- Schizosaccharomyces pombe (fission yeast): mtm1
- Oryza sativa japonica (Japanese rice): 4326732, 4345459

[Cross-references]
- TC: 2.A.29

[References]
- Yu XX et al. Overexpression of the human 2-oxoglutarate carrier lowers mitochondrial membrane potential in HEK-293 cells: contrast with the unique cold-induced mitochondrial carrier CGI-69. Biochem J 353:369-75 (2001) doi:10.1042/bj3530369
- Haitina T et al. Fourteen novel human members of mitochondrial solute carrier family 25 (SLC25) widely expressed in the central nervous system. Genomics 88:779-90 (2006) doi:10.1016/j.ygeno.2006.06.016
